Organism: Homo sapiens
Type: enzyme
EC: 2.4.1.17
Location: Endoplasmic reticulum membrane; Microsome; Single-pass membrane protein (Potential)
General function: Involved in transferase activity, transferring hexosyl groups
Specific function: UDPGT is of major importance in the conjugation and subsequent elimination of potentially toxic xenobiotics and endogenous compounds.
Domains: UDPGT (PF00201)

Reactions
Uridine diphosphate glucuronic acid + acceptor = Uridine 5'-diphosphate + acceptor beta-D-glucuronoside (experimental data)
reaction R01383 (experimental data)
reaction R02358 (experimental data)
reaction R02389 (experimental data)
reaction R02478 (experimental data)
reaction R02502 (experimental data)
all-trans-Retinoic acid + Uridine diphosphate glucuronic acid = Retinoyl b-glucuronide + Uridine 5'-diphosphate (experimental data; R02902)
reaction R03091 (experimental data)
Etiocholanolone + Uridine diphosphate glucuronic acid = Etiocholanolone glucuronide + Uridine 5'-diphosphate (experimental data; R04352)
reaction R04353 (experimental data)
reaction R04354 (experimental data)
reaction R04683 (experimental data)
reaction R07106 (experimental data)
reaction R08259 (experimental data)
reaction R08261 (experimental data)
reaction R08262 (experimental data)
reaction R08263 (experimental data)
reaction R08615 (experimental data)
4-(Methylnitrosamino)-1-(3-pyridyl)-1-butanol + Uridine diphosphate glucuronic acid = 4-(Methylnitrosamino)-1-(3-pyridyl)-1-butanol glucuronide + Uridine 5'-diphosphate (experimental data; R09426)
reaction R09427 (experimental data)
Uridine diphosphate glucuronic acid + Acceptor = Uridine 5'-diphosphate + Acceptor beta-D-glucuronoside (experimental data; R09428)

Pathways
Ascorbate and aldarate metabolism (map00053); Chemical carcinogenesis - DNA adducts (map05204); Drug metabolism - cytochrome P450 (map00982); Drug metabolism - other enzymes (map00983); Metabolism of xenobiotics by cytochrome P450 (map00980); Morphine Action Pathway (SMP00406); Morphine Metabolism Pathway (SMP00622); Mycophenolic Acid Metabolism Pathway (SMP00652); Pentose and glucuronate interconversions (map00040); Porphyrin and chlorophyll metabolism (map00860); Retinol metabolism (map00830); Starch and sucrose metabolism (map00500); Steroid hormone biosynthesis (map00140); Tramadol Metabolism Pathway (SMP00637)

Associated metabolites
2-Methoxyestrone 3-glucuronide; Estrone glucuronide; 17-beta-Estradiol-3-glucuronide; 17-beta-Estradiol glucuronide; Pregnanediol 3-O-glucuronide; 17-alpha-Estradiol-3-glucuronide; Ethyl glucuronide (PMID 16139098); Estriol-3-glucuronide; Retinyl beta-glucuronide (PMID 8600986); 3-alpha,20-alpha-Dihydroxy-5-beta-pregnane 3-glucuronide; Estriol-17-glucuronide; Estriol 3-sulfate 16-glucuronide; 11-Hydroxyprogesterone 11-glucuronide; Morphine (PMID 18187562); Mycophenolate mofetil (PMID 11817210); 4-Hydroxypropofol (PMID 19515014); Diflunisal (PMID 10497143); Uridine diphosphate glucuronic acid; Uridine 5'-diphosphate; Estrone; Bilirubin; Bilirubin diglucuronide; Androsterone; Androsterone glucuronide; Testosterone; Testosterone glucuronide; all-trans-Retinoic acid; Retinoyl b-glucuronide; Estradiol; Etiocholanolone; Etiocholanolone glucuronide; 2-Methoxyestrone; 2-Methoxyestradiol; 2-Methoxy-estradiol-17b 3-glucuronide; Estriol; Estriol-16-Glucuronide; 2,2,2-Trichloroethanol; Trichloroethanol glucuronide; SN-38; SN38 glucuronide; Codeine; Codeine-6-glucuronide; Morphine-3-glucuronide; Morphine-6-glucuronide; Water; D-Glucuronic acid; 4-(Methylnitrosamino)-1-(3-pyridyl)-1-butanol; 4-(Methylnitrosamino)-1-(3-pyridyl)-1-butanol glucuronide; NNAL-N-glucuronide

Gene Ontology
Biological process: steroid metabolic process; negative regulation of fatty acid metabolic process; xenobiotic glucuronidation; negative regulation of steroid metabolic process; flavonoid glucuronidation; flavone metabolic process; coumarin metabolic process; retinoic acid metabolic process; fatty acid metabolic process; drug metabolic process
Cellular component: intracellular membrane-bounded organelle; integral to membrane; endoplasmic reticulum membrane
Function: transferase activity; catalytic activity; transferase activity, transferring glycosyl groups; transferase activity, transferring hexosyl groups
Molecular function: drug binding; retinoic acid binding; enzyme inhibitor activity; enzyme binding; glucuronosyltransferase activity; steroid binding; fatty acid binding
Process: metabolic process

References
PMID 19159218, PMID 14702039, PMID 11434514, PMID 19204906, PMID 9535849, PMID 12042666

Protein: UDP-glucuronosyltransferase 1-8 (gene UGT1A8, UniProt Q9HAW9, HMDBP00485, locus 2q37); also called UDP-glucuronosyltransferase 1-H, UDP-glucuronosyltransferase 1A8, UDPGT 1-8, UGT-1H, UGT1*8, UGT1-08, UGT1.8, UGT1H